kynurenine---oxoglutarate transaminase
EC 2.6.1.7
Class: Transferases > Transferring nitrogenous groups > Transaminases
Systematic name: L-kynurenine:2-oxoglutarate aminotransferase
Also called: kynurenine transaminase (cyclizing); kynurenine 2-oxoglutarate transaminase; kynurenine aminotransferase; L-kynurenine aminotransferase

## Reaction
L-kynurenine + 2-oxoglutarate = kynurenate + L-glutamate + H2O (overall reaction)
(1a) L-kynurenine + 2-oxoglutarate = 4-(2-aminophenyl)-2,4-dioxobutanoate + L-glutamate
(1b) 4-(2-aminophenyl)-2,4-dioxobutanoate = kynurenate + H2O (spontaneous)

## Reactions in KEGG
4-(2-Aminophenyl)-2,4-dioxobutanoate <=> 4-Hydroxy-2-quinolinecarboxylic acid + H2O (R03445)
Xanthurenic acid + H2O <=> 4-(2-Amino-3-hydroxyphenyl)-2,4-dioxobutanoate (R03954)
3-Hydroxy-L-kynurenine + 2-Oxoglutarate <=> 4-(2-Amino-3-hydroxyphenyl)-2,4-dioxobutanoate + L-Glutamate (R04171)
L-Kynurenine + 2-Oxoglutarate <=> 4-Hydroxy-2-quinolinecarboxylic acid + L-Glutamate + H2O (R12688)
L-Kynurenine + 2-Oxoglutarate <=> 4-(2-Aminophenyl)-2,4-dioxobutanoate + L-Glutamate (R01956)

## Substrates
L-kynurenine; 2-oxoglutarate; 4-(2-aminophenyl)-2,4-dioxobutanoate

## Products
kynurenate; L-glutamate; H2O; 4-(2-aminophenyl)-2,4-dioxobutanoate

## Pathways
Tryptophan metabolism (map00380)
Metabolic pathways (map01100)

## Comment
A pyridoxal-phosphate protein. Also acts on 3-hydroxykynurenine. The product 4-(2-aminophenyl)-2,4-dioxobutanoate is converted into kynurenate by a spontaneous reaction.

## Orthologs
kynurenine/2-aminoadipate aminotransferase (AADAT, KAT2, K00825): human AADAT
kynurenine aminotransferase (BNA3, K14264): budding yeast BNA3
kynurenine---oxoglutarate transaminase / cysteine-S-conjugate beta-lyase / glutamine---phenylpyruvate transaminase (CCBL, K00816): human KYAT3, KYAT1

## History
EC 2.6.1.7 created 1961, modified 1983

## References
BONNER DM and JAKOBY WB. Kynurenine transaminase from neurospora. J Biol Chem 221:689-95 (1956) PMID:13357462
MASON M. Kynurenine transaminase of rat kidney; a study of coenzyme dissociation. J Biol Chem 227:61-8 (1957) PMID:13449053
Noguchi T et al. Purification and characterization of kynurenine--2-oxoglutarate aminotransferase from the liver, brain and small intestine of rats. Biochem J 151:399-406 (1975) PMID:1218085
Han Q et al. Substrate specificity and structure of human aminoadipate aminotransferase/kynurenine aminotransferase II. Biosci Rep 28:205-15 (2008) PMID:18620547
Han Q et al. Biochemical and structural properties of mouse kynurenine aminotransferase III. Mol Cell Biol 29:784-93 (2009) PMID:19029248
